Organism: Mycobacterium tuberculosis (strain ATCC 25177 / H37Ra)

Sub-pathway: 5-amino-1-(5-phospho-D-ribosyl)imidazole from N(2)-formyl-N(1)-(5-phospho-D-ribosyl)glycinamide
Step 1 of 2: Phosphoribosylformylglycinamidine synthase subunit PurL, gene purL (MRA_0813), UniProt A5U0J2, EC 6.3.5.3
  N(2)-formyl-N(1)-(5-phospho-beta-D-ribosyl)glycinamide + L-glutamine + ATP + H2O = 2-formamido-N(1)-(5-O-phospho-beta-D-ribosyl)acetamidine + L-glutamate + ADP + phosphate + H(+) [RHEA:17129]
  Location: Cytoplasm
  Function: Part of the phosphoribosylformylglycinamidine synthase complex involved in the purines biosynthetic pathway. Catalyzes the ATP-dependent conversion of formylglycinamide ribonucleotide (FGAR) and glutamine to yield formylglycinamidine ribonucleotide (FGAM) and glutamate. The FGAM synthase complex is composed of three subunits. PurQ produces an ammonia molecule by converting glutamine to glutamate. PurL transfers the ammonia molecule to FGAR to form FGAM in an ATP-dependent manner. PurS interacts with PurQ and PurL and is thought to assist in the transfer of the ammonia molecule from PurQ to PurL.
  Evidence for the pathway: by sequence model

Sub-pathway: 5-amino-1-(5-phospho-D-ribosyl)imidazole-4-carboxamide from 5-amino-1-(5-phospho-D-ribosyl)imidazole-4-carboxylate
Step 1 of 2: Phosphoribosylaminoimidazole-succinocarboxamide synthase, gene purC (MRA_0789), UniProt A5U0G8, EC 6.3.2.6
  5-amino-1-(5-phospho-D-ribosyl)imidazole-4-carboxylate + L-aspartate + ATP = (2S)-2-[5-amino-1-(5-phospho-beta-D-ribosyl)imidazole-4-carboxamido]succinate + ADP + phosphate + 2 H(+) [RHEA:22628]
  Evidence for the pathway: by sequence model

Sub-pathway: 5-formamido-1-(5-phospho-D-ribosyl)imidazole-4-carboxamide from 5-amino-1-(5-phospho-D-ribosyl)imidazole-4-carboxamide (10-formyl THF route)
Step 1 of 1: Bifunctional purine biosynthesis protein PurH, gene purH (MRA_0964), UniProt A5U0Z7, EC 2.1.2.3, 3.5.4.10
  (6R)-10-formyltetrahydrofolate + 5-amino-1-(5-phospho-beta-D-ribosyl)imidazole-4-carboxamide = 5-formamido-1-(5-phospho-D-ribosyl)imidazole-4-carboxamide + (6S)-5,6,7,8-tetrahydrofolate [RHEA:22192]
  IMP + H2O = 5-formamido-1-(5-phospho-D-ribosyl)imidazole-4-carboxamide [RHEA:18445]
  Evidence for the pathway: by sequence model

Sub-pathway: IMP from 5-formamido-1-(5-phospho-D-ribosyl)imidazole-4-carboxamide
Step 1 of 1: Bifunctional purine biosynthesis protein PurH, gene purH (MRA_0964), UniProt A5U0Z7, EC 2.1.2.3, 3.5.4.10
  (6R)-10-formyltetrahydrofolate + 5-amino-1-(5-phospho-beta-D-ribosyl)imidazole-4-carboxamide = 5-formamido-1-(5-phospho-D-ribosyl)imidazole-4-carboxamide + (6S)-5,6,7,8-tetrahydrofolate [RHEA:22192]
  IMP + H2O = 5-formamido-1-(5-phospho-D-ribosyl)imidazole-4-carboxamide [RHEA:18445]
  Evidence for the pathway: by sequence model

Pathway: IMP biosynthesis via de novo pathway (purine metabolism) in Mycobacterium tuberculosis (strain ATCC 25177 / H37Ra).
